MNXR160098: Short O-antigen group O:67 ligase

Reaction: Lipopolysaccharide O:67: Lipid A - [galactose-(beta1->3)-galactofuranose-(alpha1->3)] 20 (MNXM1092194) + undecaprenyl diphosphate (MNXM1364680) = [Undecaprenyl-galactose-(beta1->3)-galactofuranose-(alpha1->3)] 20 (MNXM1092402) + Core oligosaccharide lipid A (MNXM47647)
Not balanced or not checked.
Compounds:
- Lipopolysaccharide O:67: Lipid A - [galactose-(beta1->3)-galactofuranose-(alpha1->3)] 20 (MNXM1092194; biggM:LPS67)
- undecaprenyl diphosphate (MNXM1364680; chebi:53042), C55H92O7P2, charge 0, SMILES CC(C)=CCCC(C)=CCCC(C)=CCCC(C)=CCCC(C)=CCCC(C)=CCCC(C)=CCCC(C)=CCCC(C)=CCCC(C)=CCCC(C)=CCOP(=O)(O)OP(=O)(O)O
- [Undecaprenyl-galactose-(beta1->3)-galactofuranose-(alpha1->3)] 20 (MNXM1092402; biggM:OA67)
- Core oligosaccharide lipid A (MNXM47647; biggM:colipa), C176H307N2O100P4, charge -7, SMILES CCCCCCCCCCCCCC(=O)OC(CCCCCCCCCCC)CC(=O)OC1C(NC(=O)CC(CCCCCCCCCCC)OC(=O)CCCCCCCCCCC)C(OCC2OC(OP(=O)([O-])O)C(NC(=O)CC(O)CCCCCCCCCCC)C(OC(=O)CC(O)CCCCCCCCCCC)C2O)OC(COC2(C(=O)[O-])CC(OC3(C(=O)[O-])CC(OC4(C(=O)[O-])CC(O)C(O)C(C(O)CO)O4)C(OC4OC(C)C(O)C(O)C4O)C(C(O)CO)O3)C(OC3OC(C(O)CO)C(OP(=O)([O-])O)C(OC4OC(C(O)COC5OC(C(O)CO)C(O)C(O)C5O)C(OP(=O)([O-])O)C(OC5OC(COC6OC(CO)C(O)C(O)C6O)C(O)C(OC6OC(CO)C(O)C(O)C6OC6OC(COC7OC(C(O)CO)C(O)C(O)C7O)C(O)C(O)C6O)C5O)C4O)C3O)C(C(O)CO)O2)C1OP(=O)([O-])O

The same reaction in each source database:
- BiGG OA67L (Short O-antigen group O:67 ligase): H+ + Undecaprenyl diphosphate + Lipopolysaccharide O:67: Lipid A - [galactose-(beta1->3)-galactofuranose-(alpha1->3)] 20 = Core oligosaccharide lipid A + [Undecaprenyl-galactose-(beta1->3)-galactofuranose-(alpha1->3)] 20
